Reaction: 1-18:2(9Z,12Z)-2-lysophosphatidylethanolamine (MNXM1091656) + Triacylglycerol (16:1(9Z)/16:1(9Z)/16:1(9Z)) (MNXM1094195) = Phosphatidylethanolamine(18:2(9Z,12Z)/16:1(9Z)) (MNXM1093890) + 1,2-Diacyl-sn-glycerol (dihexadec-9-enoyl, n-C16:1) (MNXM3774)
Not balanced or not checked.

The same reaction in each source database:
- BiGG: 1-18:2(9Z,12Z)-2-lysophosphatidylethanolamine + Triacylglycerol (16:1(9Z)/16:1(9Z)/16:1(9Z)) = 1,2-Diacyl-sn-glycerol (dihexadec-9-enoyl, n-C16:1) + Phosphatidylethanolamine(18:2(9Z,12Z)/16:1(9Z))

Names: Phospholipid: diacylglycerol acyltransferase (16:1(9Z)/16:1(9Z)/16:1(9Z))

Source identifiers: BiGG PLDAGAT_HDE_HDE_HDE_PE_16_c
MetaNetX MNXR161386
